aza-THIP
Type: synthetic organic

Targets:
- GABAA receptor ρ1 subunit [GABRR1] (antagonist, selective; human)
- GABAA receptor ρ2 subunit [GABRR2] (antagonist, selective; human)
- GABAA receptor ρ3 subunit [GABRR3] (antagonist, selective; human)